Relations of Homo sapiens BAIAP2 in Comparative Toxicogenomics Database, through Pathway Commons
Gene-to-gene relations here were derived automatically, often by joining two papers through a shared chemical. They need not mean that one gene acts on the other.

BAIAP2 has its expression controlled by FGF2 [PMID 37664457].
BAIAP2 is affected by 17beta-estradiol [PMID 19687787, 20660070]; 17beta-hydroxy-5alpha-androstan-3-one [PMID 29581250]; FR900359 [PMID 37730182]; Licochalcone B [PMID 33647349]; N(alpha)-methyl-L-tryptophan [PMID 31054353]; Zinc deficiency [PMID 18593933]; acrolein [PMID 32699268]; aflatoxin B1 [PMID 30157460]; all-trans-retinoic acid [PMID 33167477]; alpha-pinene [PMID 32699268]; aristolochic acid A [PMID 33212167]; benzo[a]pyrene [PMID 20064835, 27901495, 30157460]; benzo[a]pyrene diol epoxide I [PMID 19150397]; bisphenol A [PMID 20170705, 25181051, 31601247]; butan-1-ol [PMID 29432896]; butanal [PMID 26079696]; cadmium dichloride [PMID 26238599]; caffeine [PMID 35688186]; calcitriol [PMID 16002434]; carmustine [PMID 15980968]; cobalt dichloride [PMID 19320972]; copper(II) sulfate [PMID 19549813]; coumarin [PMID 35688186]; ethanol [PMID 29432896]; fulvestrant [PMID 31601247].
BAIAP2 is affected by ivermectin [PMID 32959892]; ozone [PMID 32699268]; paracetamol [PMID 22230336, 33387578]; perfluorooctanoic acid [PMID 26879310]; progesterone [PMID 19687787, 20660070]; quercitrin [PMID 25193878]; silicon dioxide [PMID 25895662]; trichostatin A [PMID 28542535]; urethane [PMID 28818685]; valproic acid [PMID 28001369, 29154799]; volatile organic compound [PMID 32699268].